Curated chemical-gene interactions, Comparative Toxicogenomics Database
Organism: Mus musculus

The compound results in increased activity of protein:
- Taar1 (PMID 19725810)

Interactions in context:
- [the compound results in increased activity of TAAR1 protein] which results in increased abundance of Cyclic AMP (PMID 19725810)

Compound: cirazoline (MeSH C014282)
